Organism: Solanum tuberosum (Potato)

Sub-pathway: sucrose from D-fructose 6-phosphate and UDP-alpha-D-glucose
Step 1 of 2: Probable sucrose-phosphate synthase, gene SPS, UniProt Q43845, EC 2.4.1.14
  beta-D-fructose 6-phosphate + UDP-alpha-D-glucose = sucrose 6(F)-phosphate + UDP + H(+) [RHEA:22172]
  Regulation: Activity is regulated by phosphorylation and moderated by concentration of metabolites and light.
  Function: Plays a role in photosynthetic sucrose synthesis by catalyzing the rate-limiting step of sucrose biosynthesis from UDP-glucose and fructose- 6-phosphate. Involved in the regulation of carbon partitioning in the leaves of plants. May regulate the synthesis of sucrose and therefore play a major role as a limiting factor in the export of photoassimilates out of the leaf. Plays a role for sucrose availability that is essential for plant growth and fiber elongation (By similarity).

Pathway: sucrose biosynthesis (glycan biosynthesis) in Solanum tuberosum (Potato).
